MNXR168306: reaction in the MetaNetX namespace

Reaction: eicosanoyl-CoA + 1-hexadecanoyl-sn-glycero-3-phosphocholine = 1-hexadecanoyl-2-eicosanoyl-sn-glycero-3-phosphocholine + CoA
Mass and charge balanced.
Compounds:
- eicosanoyl-CoA (MNXM1103962; chebi:57380), C41H70N7O17P3S, charge -4, SMILES CCCCCCCCCCCCCCCCCCCC(=O)SCCNC(=O)CCNC(=O)[C@H](O)C(C)(C)COP(=O)([O-])OP(=O)([O-])OC[C@H]1O[C@@H](N2C=NC3=C2N=CN=C3N)[C@H](O)[C@@H]1OP(=O)([O-])[O-]
- 1-hexadecanoyl-sn-glycero-3-phosphocholine (MNXM1107742; chebi:72998), C24H50NO7P, charge 0, SMILES CCCCCCCCCCCCCCCC(=O)OC[C@@H](O)COP(=O)([O-])OCC[N+](C)(C)C
- 1-hexadecanoyl-2-eicosanoyl-sn-glycero-3-phosphocholine (MNXM69326; chebi:82943), C44H88NO8P, charge 0, SMILES CCCCCCCCCCCCCCCCCCCC(=O)O[C@H](COC(=O)CCCCCCCCCCCCCCC)COP(=O)([O-])OCC[N+](C)(C)C
- CoA (MNXM727276; chebi:57287), C21H32N7O16P3S, charge -4, SMILES CC(C)(COP(=O)([O-])OP(=O)([O-])OC[C@H]1O[C@@H](N2C=NC3=C2N=CN=C3N)[C@H](O)[C@@H]1OP(=O)([O-])[O-])[C@@H](O)C(=O)NCCC(=O)NCCS

The same reaction in each source database:
- Rhea 43264: eicosanoyl-CoA + 1-hexadecanoyl-sn-glycero-3-phosphocholine = 1-hexadecanoyl-2-eicosanoyl-sn-glycero-3-phosphocholine + CoA
